Caption: The expression pattern of each gene was indicated near the gene name. Diagram of the pathway is referenced form Schooley and Baker, 1985. For a detailed view of the cluster ratios, see .
Paper: A Genome-Wide Survey for Host Response of Silkworm, Bombyx mori during Pathogen Bacillus bombyseptieus Infection. Lulin Huang, et al. PLoS One. 2009;4(12):e8098. PMC2780328, Figure 7
Pathway figure: A Genome-Wide Survey for Host Response of Silkworm, Bombyx mori during Pathogen Bacillus bombyseptieus Infection
